Relations of Homo sapiens MINPP1 in Comparative Toxicogenomics Database, through Pathway Commons
This database curates links between chemicals and genes. Its gene-to-gene pairs are inferred by rule, often only because both genes are linked to the same chemical, so the cited papers may not show a direct effect.

MINPP1 has its expression controlled by FGF2 [PMID 37664457].
MINPP1 is affected by 2,3,7,8-tetrachlorodibenzodioxine [PMID 22574217]; 2-methylcholine [PMID 21179406]; Arsenic [PMID 16835338]; CGP 52608 [PMID 28238834]; Lactic Acid [PMID 30851411]; N(alpha)-methyl-L-tryptophan [PMID 31054353]; acrylamide [PMID 32763439]; all-trans-retinoic acid [PMID 33167477]; benzo[a]pyrene [PMID 27901495]; benzo[a]pyrene diol epoxide I [PMID 19150397]; bisphenol A [PMID 25181051, 31601247, 32028606, 34947998]; calcitriol [PMID 16002434, 21592394]; copper(II) sulfate [PMID 19549813]; cyclosporin A [PMID 25562108]; doxorubicin [PMID 29803840]; hydrogen peroxide [PMID 21179406]; ivermectin [PMID 32959892]; nickel atom [PMID 23195993]; perfluorooctanoic acid [PMID 26879310]; rifampicin [PMID 24552687]; sodium arsenite [PMID 28589171]; testosterone [PMID 21592394]; valproic acid [PMID 25979313, 29154799].
MINPP1 is in a complex with RORA.